Pathway figure: Complement C3a suppresses spinal cord NSC activation post-SCI by inhibiting UCHL1 through the NFKB p65/Nrf2 signaling pathway
Paper: Complement C3a Suppresses Spinal Cord Neural Stem Cell Activation by Inhibiting UCHL1 via the NF-κB p65/Nrf2 Pathway. Lu Ding, et al. Neurosci Bull. 2026 Jan;42(1). PMC12789345, F9
Text mining of the figure suggests these Mus musculus genes: Keap1, Uchl1, 106821731

Caption: Complement C3a suppresses spinal cord NSC activation post-SCI by inhibiting UCHL1 through the NF-κB p65/Nrf2 signaling pathway. C3a/C3aR signaling inhibits spinal NSC activation after SCI through NF-κB p65-mediated suppression of the Nrf2/UCHL1 pathway. Mechanistically, NF-κB p65 inhibits Nrf2 through a dual mechanism: (1) enhancing Keap1-dependent ubiquitination degradation of Nrf2; (2) suppressing PKC-mediated Nrf2 phosphorylation and nuclear translocation. Moreover, UCHL1 is the direct transcriptional target of Nrf2 during NSC activation. Either blockade of C3a/C3aR signaling, NF-κB p65 Knockdown, or Nrf2 overexpression rescues UCHL1 expression and impairs proteasome activity inhibited by C3a, contributing to protein aggregate clearance and spinal cord NSC activation
